Receptor: MSS1
Organism: Arabidopsis thaliana

Ligands in cell-cell communication lists:
1. CHIA: listed by PlantPhoneDB; from interactome2.0
2. CYSB: listed by PlantPhoneDB; from interactome2.0
3. GGT1 (Glutathione hydrolase 1): listed by PlantPhoneDB; from interactome2.0